# EFNA5
Organism: Homo sapiens
Protein name: Ephrin-A5

Ligands in cell-cell communication lists:
- EPHA8 (Ephrin type-A receptor 8): listed by Baccin 2019 (via LIANA), ConnectomeDB2025, HPMR (via LIANA), OmniPath ligrecextra; most lists have ligand and receptor the other way round; inferred from the human pair; PMID 22568954, 11416136, 9330863
- EPHA3 (Ephrin type-A receptor 3): listed by Baccin 2019 (via LIANA), ConnectomeDB2025, HPMR (via LIANA); most lists have ligand and receptor the other way round; PMID 22568954, 25993310
- EPHA4 (Ephrin type-A receptor 4): listed by Baccin 2019 (via LIANA), ConnectomeDB2025, HPMR (via LIANA); most lists have ligand and receptor the other way round; PMID 22568954, 23959867
- EPHA5 (Ephrin type-A receptor 5): listed by Baccin 2019 (via LIANA), ConnectomeDB2025, HPMR (via LIANA); most lists have ligand and receptor the other way round; inferred from the human pair; PMID 22568954
- EPHA7 (Ephrin type-A receptor 7): listed by Baccin 2019 (via LIANA), ConnectomeDB2025, OmniPath ligrecextra; most lists have ligand and receptor the other way round; PMID 22568954, 22976838, 10366629
- EPHB2 (Ephrin type-B receptor 2): listed by Baccin 2019 (via LIANA), ConnectomeDB2025, OmniPath ligrecextra; most lists have ligand and receptor the other way round; inferred from the human pair; PMID 22568954, 15107857
- EPHA2 (Ephrin type-A receptor 2): listed by Baccin 2019 (via LIANA), ConnectomeDB2025; most lists have ligand and receptor the other way round; PMID 15777695, 22568954
- EPHA6 (Ephrin type-A receptor 6): listed by Baccin 2019 (via LIANA), ConnectomeDB2025; most lists have ligand and receptor the other way round; inferred from the human pair; PMID 22568954
- ADAM10 (Disintegrin and metalloproteinase domain-containing protein 10): listed by ConnectomeDB2025; inferred from the human pair; PMID 16239146
- EPHA1 (Ephrin type-A receptor 1): listed by ConnectomeDB2025; most lists have ligand and receptor the other way round; PMID 22568954
- EPHA10 (Ephrin type-A receptor 10): listed by ConnectomeDB2025; most lists have ligand and receptor the other way round; inferred from the human pair; PMID 15777695
- EPHB6 (Ephrin type-B receptor 6): listed by Baccin 2019 (via LIANA); most lists have ligand and receptor the other way round
- F8WCM8: listed by OmniPath ligrecextra
- ITGB1 (Integrin beta-1): listed by Cellinker (via LIANA)